Reaction: beta-aminopropionitrile aminohydrolase
KEGG reaction R00917

## Equation
beta-Alanine + Ammonia <=> 3-Aminopropiononitrile + 2 H2O

## Compounds
  H2O (C00001, H2O)
  Ammonia (C00014, NH3)
  beta-Alanine (C00099, C3H7NO2)
  3-Aminopropiononitrile (C05670, C3H6N2)

## Substrate-product pairs
  beta-Alanine / 3-Aminopropiononitrile (RC00315)

## Comment
  two-step reaction
  enzyme not yet characterized (nitrilase or nitrile hydratase + amidase)
